Organism: Homo sapiens
Source: DIANA-TarBase

Experimentally supported targets (129):
- ACAP2 (ArfGAP with coiled-coil, ankyrin repeat and PH domains 2)
- ACLY (ATP citrate lyase)
- ADNP (activity dependent neuroprotector homeobox)
- AGFG1 (ArfGAP with FG repeats 1)
- ALCAM (activated leukocyte cell adhesion molecule)
- ANKHD1-EIF4EBP3 (ANKHD1-EIF4EBP3 readthrough)
- ANXA7 (annexin A7)
- ASCC3 (activating signal cointegrator 1 complex subunit 3)
- ATP13A3 (ATPase 13A3)
- ATP5F1B (ATP synthase F1 subunit beta)
- BAZ1B (bromodomain adjacent to zinc finger domain 1B)
- BAZ2A (bromodomain adjacent to zinc finger domain 2A)
- BCORL1 (BCL6 corepressor like 1)
- CALR (calreticulin)
- CCDC47 (coiled-coil domain containing 47)
- CCDC71 (coiled-coil domain containing 71)
- CCND1 (cyclin D1)
- CDC42SE1 (CDC42 small effector 1)
- CDKN1A (cyclin dependent kinase inhibitor 1A)
- CEMIP (cell migration inducing hyaluronidase 1)
- CHAC1 (ChaC glutathione specific gamma-glutamylcyclotransferase 1)
- CITED4 (Cbp/p300 interacting transactivator with ED-rich tail 4)
- COL12A1 (collagen type XII alpha 1 chain)
- CREB3L1 (cAMP responsive element binding protein 3 like 1)
- CREBRF (CREB3 regulatory factor)
- CSNK1G1 (casein kinase 1 gamma 1)
- CSRNP1 (cysteine and serine rich nuclear protein 1)
- CXCL2 (C-X-C motif chemokine ligand 2)
- DNAJC13 (DnaJ heat shock protein family (Hsp40) member C13)
- ERN1 (endoplasmic reticulum to nucleus signaling 1)
- FBN1 (fibrillin 1)
- FHOD3 (formin homology 2 domain containing 3)
- FOSL1 (FOS like 1, AP-1 transcription factor subunit)
- FOXP1 (forkhead box P1)
- FRMD6 (FERM domain containing 6)
- GJA1 (gap junction protein alpha 1)
- GLS (glutaminase)
- GNB1 (G protein subunit beta 1)
- GREM1 (gremlin 1, DAN family BMP antagonist)
- HAS2 (hyaluronan synthase 2)
- HSPA9 (heat shock protein family A (Hsp70) member 9)
- IQGAP1 (IQ motif containing GTPase activating protein 1)
- IRS2 (insulin receptor substrate 2)
- ITPRID2 (ITPR interacting domain containing 2)
- KHSRP (KH-type splicing regulatory protein)
- LARP4 (La ribonucleoprotein 4)
- LIF (LIF interleukin 6 family cytokine)
- LOXL2 (lysyl oxidase like 2)
- MACROH2A1 (macroH2A.1 histone)
- MAPKAPK2 (MAPK activated protein kinase 2)
- MDN1 (midasin AAA ATPase 1)
- MEDAG (mesenteric estrogen dependent adipogenesis)
- MGA (MAX dimerization protein MGA)
- MGAT5 (alpha-1,6-mannosylglycoprotein 6-beta-N-acetylglucosaminyltransferase)
- MIDN (midnolin)
- MKI67 (marker of proliferation Ki-67)
- MME (membrane metalloendopeptidase)
- MYH9 (myosin heavy chain 9)
- MZT2B (mitotic spindle organizing protein 2B)
- NEDD4 (NEDD4 E3 ubiquitin protein ligase)
- NEK6 (NIMA related kinase 6)
- NFAT5 (nuclear factor of activated T cells 5)
- NFIX (nuclear factor I X)
- NNT (nicotinamide nucleotide transhydrogenase)
- NOTCH2 (notch receptor 2)
- NUP88 (nucleoporin 88)
- NUP98 (nucleoporin 98 and 96 precursor)
- PALM2AKAP2 (PALM2 and AKAP2 fusion)
- PAPPA (pappalysin 1)
- PCDHGC3 (protocadherin gamma subfamily C, 3)
- PCM1 (pericentriolar material 1)
- PFKFB3 (6-phosphofructo-2-kinase/fructose-2,6-biphosphatase 3)
- PHC2 (polyhomeotic homolog 2)
- PHLDB2 (pleckstrin homology like domain family B member 2)
- PKM (pyruvate kinase M1/2)
- PLAT (plasminogen activator, tissue type)
- PLEC (plectin)
- PLP2 (proteolipid protein 2)
- PPP1R10 (protein phosphatase 1 regulatory subunit 10)
- PPP1R18 (protein phosphatase 1 regulatory subunit 18)
- PREX1 (phosphatidylinositol-3,4,5-trisphosphate dependent Rac exchange factor 1)
- PRPF6 (pre-mRNA processing factor 6)
- PTBP1 (polypyrimidine tract binding protein 1)
- PTPN1 (protein tyrosine phosphatase non-receptor type 1)
- PTPN14 (protein tyrosine phosphatase non-receptor type 14)
- PUM2 (pumilio RNA binding family member 2)
- QARS1 (glutaminyl-tRNA synthetase 1)
- RGS4 (regulator of G protein signaling 4)
- RIC8A (RIC8 guanine nucleotide exchange factor A)
- RIF1 (replication timing regulatory factor 1)
- RNASEK (ribonuclease K)
- RNF213 (ring finger protein 213)
- SBF2 (SET binding factor 2)
- SERPINE1 (serpin family E member 1)
- SKI (SKI proto-oncogene)
- SLC12A6 (solute carrier family 12 member 6)
- SLC2A10 (solute carrier family 2 member 10)
- SLC3A2 (solute carrier family 3 member 2)
- SLC7A5 (solute carrier family 7 member 5)
- SOCS5 (suppressor of cytokine signaling 5)
- SOCS7 (suppressor of cytokine signaling 7)
- SPARC (secreted protein acidic and cysteine rich)
- SPEN (spen family transcriptional repressor)
- SRGAP1 (SLIT-ROBO Rho GTPase activating protein 1)
- SRRM2 (serine/arginine repetitive matrix 2)
- STC1 (stanniocalcin 1)
- SV2A (synaptic vesicle glycoprotein 2A)
- TIAL1 (TIA1 cytotoxic granule associated RNA binding protein like 1)
- TIMP2 (TIMP metallopeptidase inhibitor 2)
- TMEM245 (transmembrane protein 245)
- TNFRSF11B (TNF receptor superfamily member 11b)
- TNFRSF12A (TNF receptor superfamily member 12A)
- TNRC6B (trinucleotide repeat containing adaptor 6B)
- TPD52L2 (TPD52 like 2)
- TPM4 (tropomyosin 4)
- TRAPPC10 (trafficking protein particle complex subunit 10)
- TRIM25 (tripartite motif containing 25)
- TTYH3 (tweety family member 3)
- UBE2Z (ubiquitin conjugating enzyme E2 Z)
- URGCP (upregulator of cell proliferation)
- VPS13C (vacuolar protein sorting 13 homolog C)
- WBP2 (WW domain binding protein 2)
- WDFY1 (WD repeat and FYVE domain containing 1)
- WTAP (WT1 associated protein)
- YLPM1 (YLP motif containing 1)
- ZEB1 (zinc finger E-box binding homeobox 1)
- ZFR (zinc finger RNA binding protein)
- ZMIZ1 (zinc finger MIZ-type containing 1)
- ZNFX1 (zinc finger NFX1-type containing 1)

microRNA: hsa-miR-765
